Pathway figure: Alterations in major signaling pathways that have been identified in OS development and metastasis: PI3K/AKT/mTOR, JAK/STAT, Wnt/Beta-catenin, NOTCH, Hedgehog/Gli, TGFB, MAPK, and receptor tyrosine kinases (RTKs)
Paper: Amicis Omnia Sunt Communia: NF-κB Inhibition as an Alternative to Overcome Osteosarcoma Heterogeneity. Mariana Medeiros, et al. Pharmaceuticals (Basel). 2024 Jun;17(6). PMC11206879, F3
Automatic matches of the figure's words to Homo sapiens gene names (unchecked): SMAD7, SMAD6, SMAD4, SMAD3, HES1, STAT3, MTOR, SHH, PTEN, SUFU, PTCH1, CAT, GRB2, SMO, LRP5, LRP6, VGF

Caption: Alterations in major signaling pathways that have been identified in OS development and metastasis: PI3K/AKT/mTOR, JAK/STAT, Wnt/β-catenin, NOTCH, Hedgehog/Gli, TGF-β, MAPK, and receptor tyrosine kinases (RTKs). Despite different players and complexities, NF-κB stands out as a common downstream effector, coupling the variety of molecular cascades underneath the characteristic molecular heterogeneity of this tumor. This figure was created using Servier Medical Art templates, which are licensed under a Creative Commons Attribution 3.0 Unported License; https://smart.servier.com accessed on 11 April 2024
